Organism: Rattus norvegicus
Source: CORUM
Purification: anti tag coimmunoprecipitation
Reference: PMID 15911355

Subunits (2):
- Dpp10 (dipeptidyl peptidase like 10): Inactive dipeptidyl peptidase 10
- Kcnd2 (potassium voltage-gated channel subfamily D member 2): Potassium voltage-gated channel subfamily D member 2

Complex: Kv4.2-Dpp10 channel complex
DPPY(DPP10) also form homomers by themselves and heteromers with DPPX(DPP6) in the absence of Kv4 channels.
Functions: protein targeting; protein transport; cation transport; ion channel activity; action potential; neuronal action potential propagation; neuronal action potential; plasma membrane
